Precorrin 1 (cpd11206) in ModelSEED biochemistry

formula C41H38N4O16, charge -8, mass 842.0; SMILES C[C@@]1(CC(=O)[O-])/C2=C/c3[nH]c(c(CCC(=O)[O-])c3CC(=O)[O-])Cc3[nH]c(c(CC(=O)[O-])c3CCC(=O)[O-])Cc3[nH]c(c(CC(=O)[O-])c3CCC(=O)[O-])CC(=N2)[C@H]1CCC(=O)[O-]; InChIKey CJLVUWULFKHGFB-NZCAJUPMSA-F

Synonyms: 3,3',3'',3'''-[(12S,13S)-3,8,13,17-tetrakis(carboxylatomethyl)-13-methyl-5,10,12,13,20,24-hexahydroporphyrin-2,7,12,18-tetrayl]tetrapropanoate; precorrin-1; precorrin-1 octaanion

KEGG C15527; MetaCyc CPD-9038; ChEBI 58893

Formed in:
- S-Adenosyl-L-methionine + UroporphyrinogenIII <=> S-Adenosyl-homocysteine + H+ + Precorrin 1 (rxn05005, EC 2.1.1.107)
Consumed in:
- S-Adenosyl-L-methionine + Precorrin 1 <=> S-Adenosyl-homocysteine + Precorrin 2 (rxn05006, EC 2.1.1.107)